MNXR192770: heme a synthase

Reaction: Hydroxyheme I = Heme A + H2O
Mass and charge balanced.
Compounds:
- Hydroxyheme I (MNXM1130099; keggC:C22329), C49H58FeN4O7, charge 0, SMILES C=CC1=C(C)/C2=C/C3=C(C(O)CC/C=C(\C)CC/C=C(\C)CCC=C(C)C)C(C)=C4/C=C5\N=C(/C=C6C(/CCC(=O)O)=C(C)/C(=C/C1=N2)N/6[Fe]N43)C(CCC(=O)O)=C5C(O)O
- Heme A (MNXM737850; keggC:C15670), C49H56FeN4O6, charge 0, SMILES C=CC1=C(C)/C2=C/C3=C(C(O)CC/C=C(\C)CC/C=C(\C)CCC=C(C)C)C(C)=C4/C=C5\N=C(/C=C6C(/CCC(=O)O)=C(C)/C(=C/C1=N2)N/6[Fe]N43)C(CCC(=O)O)=C5C=O
- H2O (WATER; mnx:WATER), H2O, charge 0, SMILES [H]O[H]
EC numbers: 1.17.99.9 (heme a synthase)

The same reaction in each source database:
- KEGG R12683: Hydroxyheme I <=> Heme A + H2O
